# References for The Azolectin:Cytochrome C Pore (ACCP) Family (TC 1.A.132)

Anosov, A., E. Borisova, E. Smirnova, E. Korepanova, and A. Osipov. (2023). Effect of Cytochrome C on the Conductance of Asolectin Membranes and the Occurrence of Through Pores at Different pHs. Membranes (Basel) 13:.